An enzyme

[Reaction]
  biocytin + H2O = biotin + L-lysine

[Reactions in KEGG]
  Biocytin + H2O <=> Biotin + L-Lysine (R01077)
  Biotin amide + H2O <=> Biotin + Ammonia (R01076)

[Substrates]
  biocytin; H2O

[Products]
  biotin; L-lysine

[Pathways]
  Biotin metabolism (map00780)
  Metabolic pathways (map01100)

This enzyme is biotinidase.
EC 3.5.1.12
Class: Hydrolases > Acting on carbon-nitrogen bonds, other than peptide bonds > In linear amides
Systematic name: biocytin amidohydrolase
Also called: amidohydrolase biotinidase; biocytinase; biotin-amide amidohydrolase

[Comment]
  The enzyme, found in many bacterial species as well as animals, liberates biotin from biocytin and short biotinylated peptides, but not from biotinylated proteins. It also has activity on biotin esters and biotin amides.

[Orthologs]
  biotinidase (BTD, K01435): human BTD

[History]
  EC 3.5.1.12 created 1961, modified 2023

[References]
  THOMA RW and PETERSON WH. The enzymatic degradation of soluble bound biotin. J Biol Chem 210:569-79 (1954) PMID:13211594
  KNAPPE J et al. [PURIFICATION AND PROPERTIES OF BIOTINIDASE FROM SWINE KIDNEY AND LACTOBACILLUS CASEI.] Biochem Z 338:599-613 (1963) PMID:14087327
  Pispa J and Koivusalo M. Actinomycin D-sensitive increase in the biotinidase activity in mouse liver and serum after ethionine feeding. Acta Chem Scand 26:2133-5 (1972) PMID:5081874
